Transport, Vacuolar in Komagataella pastoris
Subsystem of Torres2019 - Contextualized P. pastoris GSMM under glucose growth and various oxygenation levels (BioModels MODEL1910040001), a genome-scale metabolic model of Komagataella pastoris. It holds 31 reactions and 11 genes.

reaction | equation | compartment | EC | gene rule | PMID
L-glutamate transport out via proton symport, vacuolar | H+ [vacuole] + L-Glutamate [vacuole] -> H+ [cytosol] + L-Glutamate [cytosol] | several | - | COBRAProtein321 | -
Taurcholate via ABC system (vacuolar) | H2O [vacuole] + ATP [vacuole] + taurocholic acid [cytosol] -> Phosphate [vacuole] + H+ [vacuole] + ADP [vacuole] + taurocholic acid [vacuole] | several | - | COBRAProtein322 | -
Dihydroxyacetone transport via facilitated diffusion | Dihydroxyacetone [vacuole] -> Dihydroxyacetone [cytosol] | several | - | - | -
GDP-GTP transport into vacuole | GTP [cytosol] + GDP [vacuole] -> GDP [cytosol] + GTP [vacuole] | several | - | - | -
Mannose transport | D-Mannose [vacuole] <-> D-Mannose [cytosol] | several | - | - | -
GTP transport into vacuole via diffusion | GTP [cytosol] <-> GTP [vacuole] | several | - | - | -
Dihydroxyacetone phosphotransferase | Dihydroxyacetone phosphate [cytosol] -> Dihydroxyacetone phosphate [vacuole] | several | - | - | -
Inorganic phosphate exchange, diffusion | H+ [cytosol] + Phosphate [cytosol] <-> Phosphate [vacuole] + H+ [vacuole] | several | - | COBRAProtein621 | -
phosphatidylserine vacuolar transport, yeast-specific | phosphatidylserine, yeast-specific [cytosol] -> phosphatidylserine, yeast-specific [vacuole] | several | - | - | -
phosphatidylethanolamine vacuolar transport, yeast-specific | phosphatidylethanolamine, yeast-specific [vacuole] -> phosphatidylethanolamine, yeast-specific [cytosol] | several | - | - | -
CO2 vacuolar transport | CO2 [vacuole] -> CO2 [cytosol] | several | - | - | -
glucose transport, vacuolar | D-Glucose [vacuole] -> D-Glucose [cytosol] | several | - | - | -
H2O transport, vacuolar | H2O [cytosol] <-> H2O [vacuole] | several | - | - | -
trehalose vacuolar transport via proton symport | H+ [cytosol] + Trehalose [cytosol] -> Trehalose [vacuole] + H+ [vacuole] | several | - | - | -
L-histidine transport in via proton antiport (vacuolar) | L-Histidine [cytosol] + H+ [vacuole] -> H+ [cytosol] + L-Histidine [vacuole] | several | - | COBRAProtein1013 or COBRAProtein1012 or COBRAProtein1014 | -
L-cystine transport via proton symport (vacuolar) | H+ [vacuole] + L-Cystine [vacuole] -> H+ [cytosol] + L-Cystine [cytosol] | several | - | COBRAProtein1017 or COBRAProtein320 | -
L-lysine transport in via proton antiport (vacuolar) | L-Lysine [cytosol] + H+ [vacuole] -> H+ [cytosol] + L-Lysine [vacuole] | several | - | COBRAProtein1013 or COBRAProtein1012 or COBRAProtein1014 | -
Glycogen vacuolar 'transport' via autophagy | Glycogen [cytosol] -> Glycogen [vacuole] | several | - | - | -
L-arginine transport in via proton antiport (vacuolar) | L-Arginine [cytosol] + H+ [vacuole] -> H+ [cytosol] + L-Arginine [vacuole] | several | - | COBRAProtein1013 | -
L-aspartate transport out via proton symport, vacuolar | H+ [vacuole] + L-Aspartate [vacuole] -> H+ [cytosol] + L-Aspartate [cytosol] | several | - | COBRAProtein321 | -
Reduced glutathione via ABC system (vacuolar) | H2O [vacuole] + Reduced glutathione [cytosol] + ATP [vacuole] -> Phosphate [vacuole] + H+ [vacuole] + ADP [vacuole] + Reduced glutathione [vacuole] | several | - | COBRAProtein1018 | -
L-asparagine transport in via proton antiport (vacuolar) | L-Asparagine [cytosol] + H+ [vacuole] -> H+ [cytosol] + L-Asparagine [vacuole] | several | - | COBRAProtein320 | -
L-asparagine transport out via proton symport, vacuolar | H+ [vacuole] + L-Asparagine [vacuole] -> H+ [cytosol] + L-Asparagine [cytosol] | several | - | COBRAProtein1016 or COBRAProtein1015 or COBRAProtein320 | -
L-glutamine transport in via proton antiport (vacuolar) | L-Glutamine [cytosol] + H+ [vacuole] -> H+ [cytosol] + L-Glutamine [vacuole] | several | - | COBRAProtein320 | -
L-glutamine transport out via proton symport, vacuolar | H+ [vacuole] + L-Glutamine [vacuole] -> H+ [cytosol] + L-Glutamine [cytosol] | several | - | COBRAProtein1016 or COBRAProtein1015 or COBRAProtein320 or COBRAProtein321 | -
L-isoleucine transport in via proton antiport (vacuolar) | H+ [vacuole] + L-Isoleucine [cytosol] -> H+ [cytosol] + L-Isoleucine [vacuole] | several | - | COBRAProtein320 | -
L-isoleucine transport out via proton symport, vacuolar | H+ [vacuole] + L-Isoleucine [vacuole] -> H+ [cytosol] + L-Isoleucine [cytosol] | several | - | COBRAProtein1016 or COBRAProtein1015 or COBRAProtein320 | -
L-leucine transport in via proton antiport (vacuolar) | L-Leucine [cytosol] + H+ [vacuole] -> H+ [cytosol] + L-Leucine [vacuole] | several | - | COBRAProtein320 | -
L-leucine transport out via proton symport, vacuolar | H+ [vacuole] + L-Leucine [vacuole] -> H+ [cytosol] + L-Leucine [cytosol] | several | - | COBRAProtein1016 or COBRAProtein1015 | -
L-tyrosine transport in via proton antiport (vacuolar) | L-Tyrosine [cytosol] + H+ [vacuole] -> H+ [cytosol] + L-Tyrosine [vacuole] | several | - | COBRAProtein1013 or COBRAProtein320 or COBRAProtein1014 | -
L-tyrosine transport out via proton symport, vacuolar | H+ [vacuole] + L-Tyrosine [vacuole] -> H+ [cytosol] + L-Tyrosine [cytosol] | several | - | COBRAProtein1016 or COBRAProtein1015 | -

Genes: COBRAProtein320, COBRAProtein321, COBRAProtein322, COBRAProtein621, COBRAProtein1013, COBRAProtein1012, COBRAProtein1014, COBRAProtein1016, COBRAProtein1015, COBRAProtein1017, COBRAProtein1018